KLK1: innate immunity interactions
Curated in InnateDB. Organism: Homo sapiens.

Cleavage reaction involving KLK1 and CFH (cleavage; KLK1 as enzyme, CFH as enzyme target; CFH dna). protease assay, PMID 18413232